Reaction: salicylaldehyde (MNXM1593) + a reduced two electron carrier (MNXM36) = salicyl alcohol (MNXM1855) + Acceptor (MNXM8975)
Not balanced or not checked.

The same reaction in each source database:
- MetaCyc: salicylaldehyde + a reduced two electron carrier => salicyl alcohol + an oxidized electron carrier
- ModelSEED: Salicylaldehyde + Donor-H2 = Saligenin + Acceptor

Names: RXN-12254.c
EC numbers: 1; 1.-.-.-
Source identifiers: MetaCyc RXN-12254, ModelSEED rxn22713
MetaNetX MNXR117444
